L-arginine biosynthesis in Coprinopsis cinerea (strain Okayama-7 / 130 / ATCC MYA-4618 / FGSC 9003) (Inky cap fungus) (Hormographiella aspergillata)

Class: Amino-acid biosynthesis

Sub-pathway: L-ornithine and N-acetyl-L-glutamate from L-glutamate and N(2)-acetyl-L-ornithine (cyclic)
Step 1 of 1: Arginine biosynthesis bifunctional protein ArgJ, mitochondrial, gene CC1G_08401, UniProt A8NAN2, EC 2.3.1.35, 2.3.1.1
  N(2)-acetyl-L-ornithine + L-glutamate = N-acetyl-L-glutamate + L-ornithine [RHEA:15349]
  L-glutamate + acetyl-CoA = N-acetyl-L-glutamate + CoA + H(+) [RHEA:24292]
  Location: Mitochondrion matrix
  Evidence for the pathway: by sequence model

Sub-pathway: N(2)-acetyl-L-ornithine from L-glutamate
Step 1 of 4: Amino-acid acetyltransferase, mitochondrial, gene ARG2, UniProt A8N2M6, EC 2.3.1.1
  L-glutamate + acetyl-CoA = N-acetyl-L-glutamate + CoA + H(+) [RHEA:24292]
  Location: Mitochondrion
Step 1 of 4: Arginine biosynthesis bifunctional protein ArgJ, mitochondrial, gene CC1G_08401, UniProt A8NAN2, EC 2.3.1.35, 2.3.1.1
  N(2)-acetyl-L-ornithine + L-glutamate = N-acetyl-L-glutamate + L-ornithine [RHEA:15349]
  L-glutamate + acetyl-CoA = N-acetyl-L-glutamate + CoA + H(+) [RHEA:24292]
  Location: Mitochondrion matrix
  Function: Catalyzes two activities which are involved in the cyclic version of arginine biosynthesis: the synthesis of acetylglutamate from glutamate and acetyl-CoA, and of ornithine by transacetylation between acetylornithine and glutamate.
  Evidence for the pathway: by sequence model
